A KEGG ortholog group

Reactions catalysed
4-Hydroxybutanoic acid + ATP + CoA <=> 4-Hydroxybutyryl-CoA + AMP + Diphosphate (R09279)

Pathways
Carbon fixation pathways in prokaryotes (map00720)
Metabolic pathways (map01100)
Microbial metabolism in diverse environments (map01120)
Carbon metabolism (map01200)

Modules
Dicarboxylate-hydroxybutyrate cycle (M00374)
Hydroxypropionate-hydroxybutylate cycle (M00375)

Functional classification
Enzymes > 6. Ligases > 6.2  Forming carbon-sulfur bonds > 6.2.1  Acid-thiol ligases > 6.2.1.40  this ortholog

This ortholog is 4-hydroxybutyrate---CoA ligase (AMP-forming).
KEGG ortholog K25774
EC: 6.2.1.40

Cross-references
COG: COG0318

References
Hawkins AS et al. Role of 4-hydroxybutyrate-CoA synthetase in the CO2 fixation cycle in thermoacidophilic archaea. J Biol Chem 288:4012-22 (2013) doi:10.1074/jbc.M112.413195
